Methionine metabolism
Methionine Dependence of Cancer. Peter Kaiser. Biomolecules. 2020 Apr;10(4):568. PMC7226524, F2

Methionine metabolism. (A) Metabolic connections between the methionine cycle, which produces methylation potential, the methionine salvage pathway, which recycles methionine from byproducts of the polyamine synthesis pathway, and the transsulfuration pathway, which generates cysteine and glutathione to combat oxidation. (B) The remethylation step of homocysteine as part of the methionine cycle and synthesis of S-adenosylmethionine (SAM).

Candidate Homo sapiens genes, from OCR of the figure and alias matching: MAT2B, MAT2A, MAT1A
Candidate Mus musculus genes, from OCR of the figure and alias matching: Mat2b, Mat2a, Mat1a
